L-alanyl-tRNA(Thr) + H2O = tRNA(Thr) + L-alanine + H(+)
Rhea reaction RHEA:17793

Left side:
- L-alanyl-tRNA(Thr): GENERIC:14576; reactive part 3'-(L-alanyl)adenylyl group (CHEBI:78497)
- H2O [water]: CHEBI:15377; formula H2O, charge 0; SMILES O
Right side:
- tRNA(Thr): GENERIC:9670; reactive part AMP 3'-end residue (CHEBI:78442)
- L-alanine [L-alanine zwitterion]: CHEBI:57972; formula C3H7NO2, charge 0; SMILES C[C@H]([NH3+])C(=O)[O-]
- H(+) [hydron]: CHEBI:15378; formula H, charge 1; SMILES [H+]
Reaction SMILES (left to right): *P(=O)([O-])OC[C@H]1O[C@@H](N2C=NC3=C(N)N=CN=C32)[C@H](O)[C@@H]1OC(=O)[C@H](C)[NH3+].[H]O[H]>>*P(=O)([O-])OC[C@H]1O[C@@H](N2C=NC3=C(N)N=CN=C32)[C@H](O)[C@@H]1O.C[C@H]([NH3+])C(=O)[O-].[H+]
Status: approved, chemically balanced.
Gene Ontology function: GO:0106105 Ala-tRNA(Thr) deacylase activity

Enzymes curated in Swiss-Prot (4 proteins, 4 organisms):
- Danio rerio (Zebrafish) (Brachydanio rerio): dtd2, D-aminoacyl-tRNA deacylase 2 (Q68EL2; experimental; PMID:29410408)
- Gallus gallus (Chicken): DTD2, D-aminoacyl-tRNA deacylase 2 (E1C762; experimental; PMID:29410408)
- Homo sapiens (Human): DTD2, D-aminoacyl-tRNA deacylase 2 (Q96FN9; experimental; PMID:29410408)
- Mus musculus (Mouse): Dtd2, D-aminoacyl-tRNA deacylase 2 (Q8BHA3; experimental; PMID:29410408)

Literature: PMID:29410408
